Methanol
Electrophorus electricus, Comparative Toxicogenomics Database, MeSH D000432

Methanol results in decreased activity of protein:
- ACHE (PMID 17580119)
